# dTDP-3-methyl-4-oxo-2,6-dideoxy-D-glucose
KEGG compound C18035
Also called: dTDP-(2,6-dideoxy-3-C-methyl-alpha-D-threo-hexopyranos-4-ulos-1-yl) ester; dTDP-4-keto-3-C-methyl-2,6-dideoxyglucose; dTDP-4-dehydro-3-C-methyl-2,6-dideoxy-alpha-D-glucose

[Properties]
* Formula: C17H26N2O14P2
* Exact mass: 544.0859
* Mol weight: 544.34

[Reactions]
* S-Adenosyl-L-methionine + dTDP-4-oxo-2,6-dideoxy-D-allose <=> S-Adenosyl-L-homocysteine + dTDP-3-methyl-4-oxo-2,6-dideoxy-D-glucose (R08933, EC 2.1.1.-)
* dTDP-3-methyl-4-oxo-2,6-dideoxy-D-glucose <=> dTDP-3-methyl-4-oxo-2,6-dideoxy-L-allose (R08934, EC 5.1.3.-)

[Pathways]
* Polyketide sugar unit biosynthesis (map00523)
* Metabolic pathways (map01100)
* Biosynthesis of secondary metabolites (map01110)
* Biosynthesis of nucleotide sugars (map01250)

[Modules]
* dTDP-L-mycarose biosynthesis (M00798)

[Cross-references]
* PubChem: 96024255
* ChEBI: 81464
